# Itch (itchy, E3 ubiquitin protein ligase)

Organism: Mus musculus
Source: PhosphoSitePlus regulatory sites

Modified sites with a known effect (3):
- S199 phosphorylation: KRANGNNsPSLSNGG | function: activity, induced; protein stabilization; protein conformation | PMID 16446428
- T222 phosphorylation: PSRPPPPtPRRPASV | function: protein stabilization; protein conformation | PMID 16446428
- S232 phosphorylation: RPASVNGsPSTNSDS | function: activity, induced; protein stabilization; protein conformation | PMID 16446428

Protein type: EC 6.3.2.-; EC 6.3.2.19; Ligase; UBIQUITIN LIGASE; Ubiquitin conjugating system; Ubiquitin ligase
UniProt: Q8C863
